Exploring disturbances in molecular pathways as a cause of drug resistance
Strength and weakness of phase I to IV trials, with an emphasis on translational aspects. Per Eystein Lønning. Breast Cancer Res. 2008;10(Suppl 4):S22-S22. PMC2614848, F2

Exploring disturbances in molecular pathways as a cause of drug resistance. Presented are results from studies 'dissecting' the p53 pathway with respect to anthracycline resistance in breast cancer. Thus far, we have identified mutations affecting TP53 (encoding the p53 protein) as well as CHEK2 (encoding the chk2 protein) to be associated with drug resistance; in contrast, we have not identified mutations associated with resistance in the genes encoding p21, p21b or p19 [-,-].

Candidate Homo sapiens genes, from OCR of the figure and alias matching: CHEK2, TP53, ATM, MDM2
